Pathway figure: Metabolomics Approach Reveals Integrated Metabolic Network Associated with Serotonin Deficiency
Paper: Metabolomics Approach Reveals Integrated Metabolic Network Associated with Serotonin Deficiency. Rui Weng, et al. Sci Rep. 2015;5:11864. PMC4495385, F5

Caption: Red-labeled metabolites indicate up-regulation in mice with serotonin deficiency, while blue-labeled metabolites indicate the down-regulation compared with the control mice. Metabolite relationships were derived from HMDB and KEGG databases. Solid arrows represent direct metabolic reactions, and dashed arrows represent multiple reactions and indirect connections between two metabolites.
